Organism: Pseudomonas aeruginosa PAO1
General function: Involved in [glutamate-ammonia-ligase] adenylyltransferase activity
Specific function: Adenylation and deadenylation of glutamate--ammonia ligase

## Reactions
Adenosine triphosphate + [L-glutamate:ammonia ligase (ADP-forming)] => Pyrophosphate + adenylyl-[L-glutamate:ammonia ligase (ADP-forming)]

## Metabolites
Adenosine triphosphate; Pyrophosphate

## Gene Ontology
Function: adenylyltransferase activity; catalytic activity; nucleotidyltransferase activity; transferase activity; transferase activity, transferring phosphorus-containing groups; [glutamate-ammonia-ligase] adenylyltransferase activity

Protein: Glutamate-ammonia-ligase adenylyltransferase (glnE, PA5014); also called Glutamine-synthetase adenylyltransferase, ATase, [Glutamate--ammonia-ligase] adenylyltransferase